Organism: Saccharomyces cerevisiae S288C
EC: 1.3.1.71

Reactions catalysed:
 ergosta-5,7,22,24(28)-tetraen-3-β-ol + Hydrogen Ion + NADPH => Ergosterol + NADP

Enzyme or complex: C-24 sterol reductase (Delta(24(24(1)))-sterol reductase, ERG4, UniProt P25340)